valencene and 7-epi-α-selinene biosynthesis

Organisms with evidence: Vitis vinifera, Citrus sinensis
Source: MetaCyc

Reactions in order:
1. (2E,6E)-farnesyl diphosphate => (+)-valencene + diphosphate (EC 4.2.3.73; RXN-8608)
   enzyme: valencene synthase [Vitis vinifera], encoded by Valcs (Q6Q3H2), Val
   enzyme: valencene synthase, gene not recorded (protein (+)-valencene synthase)
   enzyme: valencene synthase [Citrus sinensis], encoded by Tps1 (CISIN_1g045533mg)
2. (2E,6E)-farnesyl diphosphate => 7-epi-α-selinene + diphosphate (EC 4.2.3.86; RXN-8609)
   enzyme: 7-epi-α-selinene synthase, gene not recorded (protein selina-4,11-diene / intermedeol synthase)
   enzyme: 7-epi-α-selinene synthase [Vitis vinifera], encoded by Valcs (Q6Q3H2)
   enzyme: 7-epi-alpha-selinene synthase [Vitis vinifera], encoded by Val, PNSeInt

Genes (4): Valcs, Tps1, Val, PNSeInt

Identifier: PWY-6291
Synonyms: valencene and 7-epi-α-selinene biosynthesis
Pathway class: Aroma Compound Biosynthesis; Sesquiterpenoid Biosynthesis
Linked pathways: (2E,6E)-farnesyl diphosphate -> trans, trans-farnesyl diphosphate biosynthesis
Expected taxonomic range: cellular organisms
Expected taxonomic range: cellular organisms
